Measured equilibrium constants and enthalpies of enzyme-catalysed reactions
L-valine(aq) + 2-oxoglutarate(aq) = 2-oxovalerate(aq) + L-glutamate(aq)
  00TEW/GOL Method: calorimetry and chromatography.
  - T 298.15 K, pH 7.21, I 0.31 M, rating A
  - K' 1.67, T 298.15 K, pH 7.21, I 0.31 M, rating A
L-leucine(aq) + 2-oxoglutarate(aq) = 2-oxoisocaproate(aq) + L-glutamate(aq)
  00TEW/GOL Method: calorimetry and chromatography.
  - K' 2.42, T 298.15 K, pH 7.19, I 0.31 M, rating A
  - T 298.15 K, pH 7.2, I 0.31 M, rating A
L-leucine(aq) + 2-oxoglutarate(aq) = 4-methyl-2-oxopentanooate(aq) + L-glutamate(aq)
  Jenkins W.T.; Taylor W.T.; Methods Enzymol.; 17A 802 (1970) Method: spectrophotometry. Buffer: Tris.
  - K' 1.75, T 310.15 K, pH 8.3, rating C

Thermodynamics of the reactions of branched-chain-amino-acid transferase (EC 2.6.1.42), NIST TECRDB.